RHEA:15481: glycine hydroxymethyltransferase (part 3 of 3)

Enzyme classification: EC 2.1.2.1, glycine hydroxymethyltransferase
Equation: (6R)-5,10-methylene-5,6,7,8-tetrahydrofolate + glycine + H2O = (6S)-5,6,7,8-tetrahydrofolate + L-serine
Participants:
- (6R)-5,10-methylene-5,6,7,8-tetrahydrofolate [(6R)-5,10-methylenetetrahydrofolate(2−)]: CHEBI:15636; formula C20H21N7O6, charge -2; SMILES Nc1nc2c(c(=O)[nH]1)N1CN(c3ccc(C(=O)N[C@@H](CCC(=O)[O-])C(=O)[O-])cc3)C[C@H]1CN2
- glycine [glycine zwitterion]: CHEBI:57305; formula C2H5NO2, charge 0; SMILES [NH3+]CC(=O)[O-]
- H2O [water]: CHEBI:15377; formula H2O, charge 0; SMILES O
- (6S)-5,6,7,8-tetrahydrofolate [(6S)-5,6,7,8-tetrahydrofolate(2−)]: CHEBI:57453; formula C19H21N7O6, charge -2; SMILES Nc1nc2c(c(=O)[nH]1)N[C@@H](CNc1ccc(C(=O)N[C@@H](CCC(=O)[O-])C(=O)[O-])cc1)CN2
- L-serine [L-serine zwitterion]: CHEBI:33384; formula C3H7NO3, charge 0; SMILES [NH3+][C@@H](CO)C(=O)[O-]
Reaction SMILES (left to right): [H][C@]12CNC3=C(C(=O)NC(N)=N3)N1CN(C1=CC=C(C(=O)N[C@@H](CCC(=O)[O-])C(=O)[O-])C=C1)C2.[NH3+]CC(=O)[O-].[H]O[H]>>NC1=NC2=C(N[C@@H](CNC3=CC=C(C(=O)N[C@@H](CCC(=O)[O-])C(=O)[O-])C=C3)CN2)C(=O)N1.[NH3+][C@@H](CO)C(=O)[O-]
Status: approved, chemically balanced.
Gene Ontology function: GO:0004372 glycine hydroxymethyltransferase activity
Cross-references: Reactome R-HSA-5694137.5; M-CSA M0147; EcoCyc GLYOHMETRANS-RXN; MetaCyc GLYOHMETRANS-RXN; KEGG R00945

- Pisum sativum (Garden pea) (Lathyrus oleraceus): Serine hydroxymethyltransferase, mitochondrial (P34899)
- Polaromonas naphthalenivorans (strain CJ2): glyA, Serine hydroxymethyltransferase (A1VRC8; by sequence model)
- Polaromonas sp. (strain JS666 / ATCC BAA-500): glyA, Serine hydroxymethyltransferase (Q129K3; by sequence model)
- Polynucleobacter asymbioticus (strain DSM 18221 / CIP 109841 / QLW-P1DMWA-1) (Polynucleobacter necessarius subsp. asymbioticus): glyA, Serine hydroxymethyltransferase (A4SVI6; by sequence model)
- Polynucleobacter necessarius subsp. necessarius (strain STIR1): glyA, Serine hydroxymethyltransferase (B1XTC3; by sequence model)
- Pongo abelii (Sumatran orangutan) (Pongo pygmaeus abelii): SHMT1, Serine hydroxymethyltransferase, cytosolic (Q5RFK5; physiological direction left-to-right and right-to-left; by similarity)
- Porphyromonas gingivalis (strain ATCC 33277 / DSM 20709 / CIP 103683 / JCM 12257 / NCTC 11834 / 2561): glyA, Serine hydroxymethyltransferase (B2RGR2; by sequence model)
- Porphyromonas gingivalis (strain ATCC BAA-308 / W83): glyA, Serine hydroxymethyltransferase (Q7MXW0; by sequence model)
- Prochlorococcus marinus (strain AS9601): glyA, Serine hydroxymethyltransferase (A2BP57; by sequence model)
- Prochlorococcus marinus (strain MIT 9211): glyA, Serine hydroxymethyltransferase (A9BDM9; by sequence model)
- Prochlorococcus marinus (strain MIT 9215): glyA, Serine hydroxymethyltransferase (A8G2R8; by sequence model)
- Prochlorococcus marinus (strain MIT 9301): glyA, Serine hydroxymethyltransferase (A3PAX9; by sequence model)
- Prochlorococcus marinus (strain MIT 9303): glyA, Serine hydroxymethyltransferase (A2CCJ3; by sequence model)
- Prochlorococcus marinus (strain MIT 9312): glyA, Serine hydroxymethyltransferase (Q31CS4; by sequence model)
- Prochlorococcus marinus (strain MIT 9313): glyA, Serine hydroxymethyltransferase (Q7V4U3; by sequence model)
- Prochlorococcus marinus (strain MIT 9515): glyA, Serine hydroxymethyltransferase (A2BUN9; by sequence model)
- Prochlorococcus marinus (strain NATL1A): glyA, Serine hydroxymethyltransferase (A2C090; by sequence model)
- Prochlorococcus marinus (strain NATL2A): glyA, Serine hydroxymethyltransferase (Q46HB6; by sequence model)
- Prochlorococcus marinus (strain SARG / CCMP1375 / SS120): glyA, Serine hydroxymethyltransferase (Q7VDS8; by sequence model)
- Prochlorococcus marinus subsp. pastoris (strain CCMP1986 / NIES-2087 / MED4): glyA, Serine hydroxymethyltransferase (Q7V335; by sequence model)
- Prosthecochloris aestuarii (strain DSM 271 / SK 413): glyA, Serine hydroxymethyltransferase (B4S5Y9; by sequence model)
- Proteus mirabilis (strain HI4320): glyA, Serine hydroxymethyltransferase (B4EZV5; by sequence model)
- Pseudoalteromonas atlantica (strain T6c / ATCC BAA-1087): glyA, Serine hydroxymethyltransferase (Q15WB3; by sequence model)
- Pseudoalteromonas translucida (strain TAC 125): glyA, Serine hydroxymethyltransferase (Q3II23; by sequence model)
- Pseudomonas aeruginosa (strain ATCC 15692 / DSM 22644 / CIP 104116 / JCM 14847 / LMG 12228 / 1C / PRS 101 / PAO1): glyA1, Serine hydroxymethyltransferase 1 (Q9HTE9; by sequence model); glyA3, Serine hydroxymethyltransferase 3 (Q9HVI7; by sequence model); glyA2, Serine hydroxymethyltransferase 2 (Q9I138; by sequence model)
- Pseudomonas fluorescens (strain ATCC BAA-477 / NRRL B-23932 / Pf-5): glyA2, Serine hydroxymethyltransferase 2 (Q4K4P6; by sequence model); glyA1, Serine hydroxymethyltransferase 1 (Q4K5R9; by sequence model)
- Pseudomonas fluorescens (strain Pf0-1): glyA3, Serine hydroxymethyltransferase 3 (Q3K5K9; by sequence model); glyA2, Serine hydroxymethyltransferase 2 (Q3K6J0; by sequence model); glyA1, Serine hydroxymethyltransferase 1 (Q3KDV1; by sequence model)
- Pseudomonas putida (strain ATCC 47054 / DSM 6125 / CFBP 8728 / NCIMB 11950 / KT2440): glyA2, Serine hydroxymethyltransferase 2 (Q88Q27; by sequence model); glyA1, Serine hydroxymethyltransferase 1 (Q88R12; by sequence model)
- Pseudomonas savastanoi pv. phaseolicola (strain 1448A / Race 6) (Pseudomonas syringae pv. phaseolicola (strain 1448A / Race 6)): glyA2, Serine hydroxymethyltransferase 2 (Q48CP3; by sequence model); glyA1, Serine hydroxymethyltransferase 1 (Q48DU7; by sequence model)
- Pseudomonas syringae pv. syringae (strain B728a): glyA2, Serine hydroxymethyltransferase 2 (Q4ZM83; by sequence model); glyA1, Serine hydroxymethyltransferase 1 (Q4ZNH2; by sequence model)
- Pseudomonas syringae pv. tomato (strain ATCC BAA-871 / DC3000): glyA2, Serine hydroxymethyltransferase 2 (Q87WC1; by sequence model); glyA1, Serine hydroxymethyltransferase 1 (Q88AD1; by sequence model)
- Pseudothermotoga lettingae (strain ATCC BAA-301 / DSM 14385 / NBRC 107922 / TMO) (Thermotoga lettingae): glyA, Serine hydroxymethyltransferase (A8F595; by sequence model)
- Psychrobacter arcticus (strain DSM 17307 / VKM B-2377 / 273-4): glyA, Serine hydroxymethyltransferase (Q4FUZ8; by sequence model)
- Psychrobacter cryohalolentis (strain ATCC BAA-1226 / DSM 17306 / VKM B-2378 / K5): glyA, Serine hydroxymethyltransferase (Q1QE01; by sequence model)
- Psychrobacter sp. (strain PRwf-1): glyA, Serine hydroxymethyltransferase (A5WH82; by sequence model)
- Psychromonas ingrahamii (strain DSM 17664 / CCUG 51855 / 37): glyA, Serine hydroxymethyltransferase (A1SUU0; by sequence model)
- Ralstonia nicotianae (strain ATCC BAA-1114 / GMI1000) (Ralstonia solanacearum): glyA2, Serine hydroxymethyltransferase 2 (Q8XTQ1; by sequence model); glyA1, Serine hydroxymethyltransferase 1 (Q8Y1G1; by sequence model)
- Ralstonia pickettii (strain 12J): glyA, Serine hydroxymethyltransferase (B2U7G7; by sequence model)
- Rhizobium etli (strain ATCC 51251 / DSM 11541 / JCM 21823 / NBRC 15573 / CFN 42): glyA, Serine hydroxymethyltransferase (Q2KA25; by sequence model)
- Rhizobium johnstonii (strain DSM 114642 / LMG 32736 / 3841) (Rhizobium leguminosarum bv. viciae): glyA, Serine hydroxymethyltransferase (Q1MIU5; by sequence model)
- Rhizobium meliloti (strain 1021) (Ensifer meliloti) (Sinorhizobium meliloti): glyA1, Serine hydroxymethyltransferase 1 (Q92QU6; by sequence model); glyA2, Serine hydroxymethyltransferase 2 (Q92XS8; by sequence model)
- Rhizobium rhizogenes (strain K84 / ATCC BAA-868) (Agrobacterium radiobacter): glyA, Serine hydroxymethyltransferase (B9JCX4; by sequence model)
- Rhizorhabdus wittichii (strain DSM 6014 / CCUG 31198 / JCM 15750 / NBRC 105917 / EY 4224 / RW1) (Sphingomonas wittichii): glyA, Serine hydroxymethyltransferase (A5V5D1; by sequence model)
- Rhodopirellula baltica (strain DSM 10527 / NCIMB 13988 / SH1): glyA, Serine hydroxymethyltransferase (Q7UQN2; by sequence model)
- Rhodopseudomonas palustris (strain ATCC BAA-98 / CGA009): glyA2, Serine hydroxymethyltransferase 2 (Q6N622; by sequence model); glyA1, Serine hydroxymethyltransferase 1 (Q6N693; by sequence model)
- Rhodopseudomonas palustris (strain BisA53): glyA, Serine hydroxymethyltransferase (Q07MT9; by sequence model)
- Rhodopseudomonas palustris (strain BisB18): glyA, Serine hydroxymethyltransferase (Q214H7; by sequence model)
- Rhodopseudomonas palustris (strain HaA2): glyA, Serine hydroxymethyltransferase (Q2IWS4; by sequence model)
- Rhodospirillum centenum (strain ATCC 51521 / SW): glyA, Serine hydroxymethyltransferase (B6IMT0; by sequence model)
- Rhodospirillum rubrum (strain ATCC 11170 / ATH 1.1.1 / DSM 467 / LMG 4362 / NCIMB 8255 / S1): glyA2, Serine hydroxymethyltransferase 2 (Q2RTB8; by sequence model); glyA1, Serine hydroxymethyltransferase 1 (Q2RVA2; by sequence model)
- Rickettsia africae (strain ESF-5): glyA, Serine hydroxymethyltransferase (C3PLL9; by sequence model)
- Rickettsia akari (strain Hartford): glyA, Serine hydroxymethyltransferase (A8GPR4; by sequence model)
- Rickettsia bellii (strain OSU 85-389): glyA, Probable serine hydroxymethyltransferase (A8GUH4; by sequence model)
- Rickettsia bellii (strain RML369-C): glyA, Probable serine hydroxymethyltransferase (Q1RGX5; by sequence model)
- Rickettsia canadensis (strain McKiel): glyA, Serine hydroxymethyltransferase (A8EZU3; by sequence model)
- Rickettsia conorii (strain ATCC VR-613 / Malish 7): glyA, Serine hydroxymethyltransferase (Q92GH7; by sequence model)
- Rickettsia felis (strain ATCC VR-1525 / URRWXCal2) (Rickettsia azadi): glyA, Serine hydroxymethyltransferase (Q4UK96; by sequence model)
- Rickettsia massiliae (strain Mtu5): glyA, Serine hydroxymethyltransferase (A8F2M5; by sequence model)
- Rickettsia peacockii (strain Rustic): glyA, Serine hydroxymethyltransferase (C4K1H9; by sequence model)
- Rickettsia prowazekii (strain Madrid E): glyA, Serine hydroxymethyltransferase (O08370; by sequence model)
- Rickettsia rickettsii (strain Iowa): glyA, Serine hydroxymethyltransferase (B0BV27; by sequence model)
- Rickettsia rickettsii (strain Sheila Smith): glyA, Serine hydroxymethyltransferase (A8GTI9; by sequence model)
- Rickettsia typhi (strain ATCC VR-144 / Wilmington): glyA, Serine hydroxymethyltransferase (Q68W07; by sequence model)
- Rippkaea orientalis (strain PCC 8801 / RF-1) (Cyanothece sp. (strain PCC 8801)): glyA, Serine hydroxymethyltransferase (B7JYG9; by sequence model)
- Roseiflexus castenholzii (strain DSM 13941 / HLO8): glyA, Serine hydroxymethyltransferase (A7NIF2; by sequence model)
- Roseiflexus sp. (strain RS-1): glyA, Serine hydroxymethyltransferase (A5UQB7; by sequence model)
- Ruegeria pomeroyi (strain ATCC 700808 / DSM 15171 / DSS-3) (Silicibacter pomeroyi): glyA1, Serine hydroxymethyltransferase (Q5LPA8; by sequence model)
- Ruegeria sp. (strain TM1040) (Silicibacter sp.): glyA, Serine hydroxymethyltransferase (Q1GGA4; by sequence model)
- Ruminiclostridium cellulolyticum (strain ATCC 35319 / DSM 5812 / JCM 6584 / H10) (Clostridium cellulolyticum): glyA, Serine hydroxymethyltransferase (B8I2N8; by sequence model)
- Ruthia magnifica subsp. Calyptogena magnifica: glyA, Serine hydroxymethyltransferase (A1AWS2; by sequence model)
- Saccharomyces cerevisiae (strain ATCC 204508 / S288c) (Baker's yeast): SHM2, Serine hydroxymethyltransferase, cytosolic (P37291; curator inference; PMID:8132653); SHM1, Serine hydroxymethyltransferase, mitochondrial (P37292)
- Saccharophagus degradans (strain 2-40 / ATCC 43961 / DSM 17024): glyA, Serine hydroxymethyltransferase (Q21NP8; by sequence model)
- Salinibacter ruber (strain DSM 13855 / M31): glyA, Serine hydroxymethyltransferase (Q2S4G9; by sequence model)
- Salinispora arenicola (strain CNS-205): glyA, Serine hydroxymethyltransferase (A8M1D3; by sequence model)
- Salinispora tropica (strain ATCC BAA-916 / DSM 44818 / JCM 13857 / NBRC 105044 / CNB-440): glyA, Serine hydroxymethyltransferase (A4X6P4; by sequence model)
- Salmonella agona (strain SL483): glyA, Serine hydroxymethyltransferase (B5F1D2; by sequence model)
- Salmonella arizonae (strain ATCC BAA-731 / CDC346-86 / RSK2980): glyA, Serine hydroxymethyltransferase (A9MHI3; by sequence model)
- Salmonella choleraesuis (strain SC-B67): glyA, Serine hydroxymethyltransferase (Q57LF7; by sequence model)
- Salmonella heidelberg (strain SL476): glyA, Serine hydroxymethyltransferase (B4TDC8; by sequence model)
- Salmonella newport (strain SL254): glyA, Serine hydroxymethyltransferase (B4T1D1; by sequence model)
- Salmonella paratyphi A (strain AKU_12601): glyA, Serine hydroxymethyltransferase (B5BAV4; by sequence model)
- Salmonella paratyphi A (strain ATCC 9150 / SARB42): glyA, Serine hydroxymethyltransferase (Q5PII3; by sequence model)
- Salmonella paratyphi B (strain ATCC BAA-1250 / SPB7): glyA, Serine hydroxymethyltransferase (A9N1W0; by sequence model)
- Salmonella paratyphi C (strain RKS4594): glyA, Serine hydroxymethyltransferase (C0PYJ5; by sequence model)
- Salmonella schwarzengrund (strain CVM19633): glyA, Serine hydroxymethyltransferase (B4TRY8; by sequence model)
- Salmonella typhi: glyA1, Serine hydroxymethyltransferase 1 (P0A2E2; by sequence model); glyA2, Serine hydroxymethyltransferase 2 (Q8Z2Z9; by sequence model)
- Salmonella typhimurium (strain LT2 / SGSC1412 / ATCC 700720): glyA, Serine hydroxymethyltransferase (P0A2E1; by sequence model)
- Schizosaccharomyces pombe (strain 972 / ATCC 24843) (Fission yeast): SPAC24C9.12c, Probable serine hydroxymethyltransferase, cytosolic (O13972); shm2, Serine hydroxymethyltransferase, mitochondrial (Q10104)
- Serratia proteamaculans (strain 568): glyA, Serine hydroxymethyltransferase (A8GHZ4; by sequence model)
- Shewanella amazonensis (strain ATCC BAA-1098 / SB2B): glyA, Serine hydroxymethyltransferase (A1S4B5; by sequence model)
- Shewanella baltica (strain OS155 / ATCC BAA-1091): glyA, Serine hydroxymethyltransferase (A3D7D0; by sequence model)
- Shewanella baltica (strain OS185): glyA, Serine hydroxymethyltransferase (A6WR52; by sequence model)
- Shewanella baltica (strain OS195): glyA, Serine hydroxymethyltransferase (A9KYJ6; by sequence model)
- Shewanella baltica (strain OS223): glyA, Serine hydroxymethyltransferase (B8E6W1; by sequence model)
- Shewanella denitrificans (strain OS217 / ATCC BAA-1090 / DSM 15013): glyA, Serine hydroxymethyltransferase (Q12Q48; by sequence model)
- Shewanella frigidimarina (strain NCIMB 400): glyA, Serine hydroxymethyltransferase (Q086C9; by sequence model)
- Shewanella halifaxensis (strain HAW-EB4): glyA, Serine hydroxymethyltransferase (B0TJY5; by sequence model)
- Shewanella loihica (strain ATCC BAA-1088 / PV-4): glyA, Serine hydroxymethyltransferase (A3QC57; by sequence model)
- Shewanella oneidensis (strain ATCC 700550 / JCM 31522 / CIP 106686 / LMG 19005 / NCIMB 14063 / MR-1): glyA, Serine hydroxymethyltransferase (Q8EBN8; by sequence model)
- Shewanella pealeana (strain ATCC 700345 / ANG-SQ1): glyA, Serine hydroxymethyltransferase (A8H1Q0; by sequence model)
- Shewanella piezotolerans (strain WP3 / JCM 13877): glyA, Serine hydroxymethyltransferase (B8CJM7; by sequence model)
- Shewanella putrefaciens (strain CN-32 / ATCC BAA-453): glyA, Serine hydroxymethyltransferase (A4Y966; by sequence model)
- Shewanella sediminis (strain HAW-EB3): glyA, Serine hydroxymethyltransferase (A8FSQ9; by sequence model)
- Shewanella sp. (strain ANA-3): glyA, Serine hydroxymethyltransferase (A0KU60; by sequence model)
- Shewanella sp. (strain MR-4): glyA, Serine hydroxymethyltransferase (Q0HL93; by sequence model)
- Shewanella sp. (strain MR-7): glyA, Serine hydroxymethyltransferase (Q0HXJ6; by sequence model)
- Shewanella sp. (strain W3-18-1): glyA, Serine hydroxymethyltransferase (A1RHD0; by sequence model)
- Shewanella woodyi (strain ATCC 51908 / MS32): glyA, Serine hydroxymethyltransferase (B1KJJ9; by sequence model)
- Shigella boydii serotype 18 (strain CDC 3083-94 / BS512): glyA, Serine hydroxymethyltransferase (B2TXW4; by sequence model)
- Shigella boydii serotype 4 (strain Sb227): glyA, Serine hydroxymethyltransferase (Q31XT6; by sequence model)
- Shigella dysenteriae serotype 1 (strain Sd197): glyA, Serine hydroxymethyltransferase (Q32D21; by sequence model)
- Shigella flexneri: glyA, Serine hydroxymethyltransferase (P0A827; by sequence model)
- Shigella flexneri serotype 5b (strain 8401): glyA, Serine hydroxymethyltransferase (Q0T1W9; by sequence model)
- Shigella sonnei (strain Ss046): glyA, Serine hydroxymethyltransferase (Q3YZ04; by sequence model)
- Shouchella clausii (strain KSM-K16) (Alkalihalobacillus clausii): glyA, Serine hydroxymethyltransferase (Q5WB66; by sequence model)
- Sodalis glossinidius (strain morsitans): glyA, Serine hydroxymethyltransferase (Q2NS25; by sequence model)
- Solanum tuberosum (Potato): Serine hydroxymethyltransferase, mitochondrial (P50433)
- Solibacter usitatus (strain Ellin6076): glyA, Serine hydroxymethyltransferase (Q01QZ0; by sequence model)
- Sorangium cellulosum (strain So ce56) (Polyangium cellulosum (strain So ce56)): glyA, Serine hydroxymethyltransferase (A9GPH2; by sequence model)
- Sphingopyxis alaskensis (strain DSM 13593 / LMG 18877 / RB2256) (Sphingomonas alaskensis): glyA, Serine hydroxymethyltransferase (Q1GV11; by sequence model)
- Staphylococcus aureus (strain COL): glyA, Serine hydroxymethyltransferase (Q5HE87; by sequence model)
- Staphylococcus aureus (strain JH1): glyA, Serine hydroxymethyltransferase (A6U3J8; by sequence model)
- Staphylococcus aureus (strain JH9): glyA, Serine hydroxymethyltransferase (A5IUQ8; by sequence model)
- Staphylococcus aureus (strain MRSA252): glyA, Serine hydroxymethyltransferase (Q6GEW2; by sequence model)
- Staphylococcus aureus (strain MSSA476): glyA, Serine hydroxymethyltransferase (Q6G7J7; by sequence model)
- Staphylococcus aureus (strain MW2): glyA, Serine hydroxymethyltransferase (P66804; by sequence model)
- Staphylococcus aureus (strain Mu3 / ATCC 700698): glyA, Serine hydroxymethyltransferase (A7X4V7; by sequence model)
- Staphylococcus aureus (strain Mu50 / ATCC 700699): glyA, Serine hydroxymethyltransferase (P66803; by sequence model)
- Staphylococcus aureus (strain N315): glyA, Serine hydroxymethyltransferase (P99091; by sequence model)
- Staphylococcus aureus (strain NCTC 8325 / PS 47): glyA, Serine hydroxymethyltransferase (Q2FWE5; by sequence model)
- Staphylococcus aureus (strain Newman): glyA, Serine hydroxymethyltransferase (A6QIV7; by sequence model)
- Staphylococcus aureus (strain USA300 / TCH1516): glyA, Serine hydroxymethyltransferase (A8YY80; by sequence model)
- Staphylococcus aureus (strain USA300): glyA, Serine hydroxymethyltransferase (Q2FF15; by sequence model)
- Staphylococcus aureus (strain bovine RF122 / ET3-1): glyA, Serine hydroxymethyltransferase (Q2YUJ1; by sequence model)
- Staphylococcus carnosus (strain TM300): glyA, Serine hydroxymethyltransferase (B9DMF3; by sequence model)
- Staphylococcus epidermidis (strain ATCC 12228 / FDA PCI 1200): glyA, Serine hydroxymethyltransferase (Q8CRN3; by sequence model)
- Staphylococcus epidermidis (strain ATCC 35984 / DSM 28319 / BCRC 17069 / CCUG 31568 / BM 3577 / RP62A): glyA, Serine hydroxymethyltransferase (Q5HMB0; by sequence model)
- Staphylococcus haemolyticus (strain JCSC1435): glyA, Serine hydroxymethyltransferase (Q4L7Z4; by sequence model)
- Staphylococcus saprophyticus subsp. saprophyticus (strain ATCC 15305 / DSM 20229 / NCIMB 8711 / NCTC 7292 / S-41): glyA, Serine hydroxymethyltransferase (Q49Z60; by sequence model)
- Stenotrophomonas maltophilia (strain K279a): glyA, Serine hydroxymethyltransferase (B2FNK2; by sequence model)
- Stenotrophomonas maltophilia (strain R551-3): glyA, Serine hydroxymethyltransferase (B4SJB0; by sequence model)
- Streptococcus agalactiae serotype III (strain NEM316): glyA, Serine hydroxymethyltransferase (Q8E5C6; by sequence model)
- Streptococcus agalactiae serotype Ia (strain ATCC 27591 / A909 / CDC SS700): glyA, Serine hydroxymethyltransferase (Q3K122; by sequence model)
- Streptococcus agalactiae serotype V (strain ATCC BAA-611 / 2603 V/R): glyA, Serine hydroxymethyltransferase (Q8DZM7; by sequence model)
- Streptococcus equi subsp. equi (strain 4047): glyA, Serine hydroxymethyltransferase (C0M6L7; by sequence model)
- Streptococcus equi subsp. zooepidemicus (strain H70): glyA, Serine hydroxymethyltransferase (C0MF11; by sequence model)
- Streptococcus equi subsp. zooepidemicus (strain MGCS10565): glyA, Serine hydroxymethyltransferase (B4U313; by sequence model)
- Streptococcus gordonii (strain Challis / ATCC 35105 / BCRC 15272 / CH1 / DL1 / V288): glyA, Serine hydroxymethyltransferase (A8AXC8; by sequence model)
- Streptococcus mutans serotype c (strain ATCC 700610 / UA159): glyA, Serine hydroxymethyltransferase (Q8DU67; by sequence model)
- Streptococcus pneumoniae (strain 70585): glyA, Serine hydroxymethyltransferase (C1C6Z9; by sequence model)
- Streptococcus pneumoniae (strain ATCC 700669 / Spain 23F-1): glyA, Serine hydroxymethyltransferase (B8ZPH5; by sequence model)
- Streptococcus pneumoniae (strain ATCC BAA-255 / R6): glyA, Serine hydroxymethyltransferase (Q8DPZ0; by sequence model)
- Streptococcus pneumoniae (strain CGSP14): glyA, Serine hydroxymethyltransferase (B2IPI0; by sequence model)
- Streptococcus pneumoniae (strain Hungary19A-6): glyA, Serine hydroxymethyltransferase (B1IBI3; by sequence model)
- Streptococcus pneumoniae (strain JJA): glyA, Serine hydroxymethyltransferase (C1CE16; by sequence model)
- Streptococcus pneumoniae (strain P1031): glyA, Serine hydroxymethyltransferase (C1CKA2; by sequence model)
- Streptococcus pneumoniae (strain Taiwan19F-14): glyA, Serine hydroxymethyltransferase (C1CRE4; by sequence model)
- Streptococcus pneumoniae serotype 19F (strain G54): glyA, Serine hydroxymethyltransferase (B5E4E3; by sequence model)
- Streptococcus pneumoniae serotype 2 (strain D39 / NCTC 7466): glyA, Serine hydroxymethyltransferase (Q04KR0; by sequence model)
- Streptococcus pneumoniae serotype 4 (strain ATCC BAA-334 / TIGR4): glyA, Serine hydroxymethyltransferase (Q97R16; by sequence model)
- Streptococcus pyogenes serotype M1: glyA, Serine hydroxymethyltransferase (Q99ZP1; by sequence model)
- Streptococcus pyogenes serotype M12 (strain MGAS2096): glyA, Serine hydroxymethyltransferase (Q1JBR5; by sequence model)
- Streptococcus pyogenes serotype M12 (strain MGAS9429): glyA, Serine hydroxymethyltransferase (Q1JLP8; by sequence model)
- Streptococcus pyogenes serotype M18 (strain MGAS8232): glyA, Serine hydroxymethyltransferase (Q8P122; by sequence model)
- Streptococcus pyogenes serotype M2 (strain MGAS10270): glyA, Serine hydroxymethyltransferase (Q1JGU8; by sequence model)
- Streptococcus pyogenes serotype M28 (strain MGAS6180): glyA, Serine hydroxymethyltransferase (Q48TK6; by sequence model)
- Streptococcus pyogenes serotype M3 (strain ATCC BAA-595 / MGAS315): glyA, Serine hydroxymethyltransferase (P0DF70; by sequence model)
- Streptococcus pyogenes serotype M3 (strain SSI-1): glyA, Serine hydroxymethyltransferase (P0DF71; by sequence model)
- Streptococcus pyogenes serotype M4 (strain MGAS10750): glyA, Serine hydroxymethyltransferase (Q1J6L7; by sequence model)
- Streptococcus pyogenes serotype M49 (strain NZ131): glyA, Serine hydroxymethyltransferase (B5XLJ2; by sequence model)
- Streptococcus pyogenes serotype M5 (strain Manfredo): glyA, Serine hydroxymethyltransferase (A2REH5; by sequence model)
- Streptococcus pyogenes serotype M6 (strain ATCC BAA-946 / MGAS10394): glyA, Serine hydroxymethyltransferase (Q5XC65; by sequence model)
- Streptococcus sanguinis (strain SK36): glyA, Serine hydroxymethyltransferase (A3CN08; by sequence model)
- Streptococcus suis (strain 05ZYH33): glyA, Serine hydroxymethyltransferase (A4VUM9; by sequence model)
- Streptococcus suis (strain 98HAH33): glyA, Serine hydroxymethyltransferase (A4W0W9; by sequence model)
- Streptococcus thermophilus (strain ATCC BAA-250 / LMG 18311): glyA, Serine hydroxymethyltransferase (Q5M4W1; by sequence model)
- Streptococcus thermophilus (strain ATCC BAA-491 / LMD-9): glyA, Serine hydroxymethyltransferase (Q03L77; by sequence model)
- Streptococcus thermophilus (strain CNRZ 1066): glyA, Serine hydroxymethyltransferase (Q5M0B4; by sequence model)
- Streptococcus uberis (strain ATCC BAA-854 / 0140J): glyA, Serine hydroxymethyltransferase (B9DS48; by sequence model)
- Streptomyces avermitilis (strain ATCC 31267 / DSM 46492 / JCM 5070 / NBRC 14893 / NCIMB 12804 / NRRL 8165 / MA-4680): glyA, Serine hydroxymethyltransferase (Q82JI0; by sequence model)
- Streptomyces coelicolor (strain ATCC BAA-471 / A3(2) / M145): glyA, Serine hydroxymethyltransferase (O86565; by sequence model)
- Streptomyces griseus subsp. griseus (strain JCM 4626 / CBS 651.72 / NBRC 13350 / KCC S-0626 / ISP 5235): glyA, Serine hydroxymethyltransferase (B1VZY7; by sequence model)
- Stutzerimonas stutzeri (strain A1501) (Pseudomonas stutzeri): glyA, Serine hydroxymethyltransferase (A4VI36; by sequence model)
- Sulfurihydrogenibium sp. (strain YO3AOP1): glyA, Serine hydroxymethyltransferase (B2V9M1; by sequence model)
- Sulfurimonas denitrificans (strain ATCC 33889 / DSM 1251) (Thiomicrospira denitrificans (strain ATCC 33889 / DSM 1251)): glyA2, Serine hydroxymethyltransferase 2 (Q30P60; by sequence model); glyA1, Serine hydroxymethyltransferase 1 (Q30R29; by sequence model)
- Sulfurovum sp. (strain NBC37-1): glyA, Serine hydroxymethyltransferase (A6Q7H8; by sequence model)
- Symbiobacterium thermophilum (strain DSM 24528 / JCM 14929 / IAM 14863 / T): glyA, Serine hydroxymethyltransferase (Q67N41; by sequence model)
- Synechococcus elongatus (strain ATCC 33912 / PCC 7942 / FACHB-805) (Anacystis nidulans R2): glyA, Serine hydroxymethyltransferase (Q31RK5; by sequence model)
- Synechococcus sp. (strain ATCC 27144 / PCC 6301 / SAUG 1402/1) (Anacystis nidulans): glyA, Serine hydroxymethyltransferase (Q5N2P9; by sequence model)
- Synechococcus sp. (strain CC9311): glyA, Serine hydroxymethyltransferase (Q0IDD8; by sequence model)
- Synechococcus sp. (strain CC9605): glyA, Serine hydroxymethyltransferase (Q3AN03; by sequence model)
- Synechococcus sp. (strain CC9902): glyA, Serine hydroxymethyltransferase (Q3AW18; by sequence model)
- Synechococcus sp. (strain JA-2-3B'a(2-13)) (Cyanobacteria bacterium Yellowstone B-Prime): glyA, Serine hydroxymethyltransferase (Q2JI36; by sequence model)
- Synechococcus sp. (strain JA-3-3Ab) (Cyanobacteria bacterium Yellowstone A-Prime): glyA, Serine hydroxymethyltransferase (Q2JT50; by sequence model)
- Synechococcus sp. (strain RCC307): glyA, Serine hydroxymethyltransferase (A5GWH2; by sequence model)
- Synechococcus sp. (strain WH7803): glyA, Serine hydroxymethyltransferase (A5GIG4; by sequence model)
- Synechocystis sp. (strain ATCC 27184 / PCC 6803 / Kazusa): glyA, Serine hydroxymethyltransferase (P77962; by sequence model)
- Syntrophobacter fumaroxidans (strain DSM 10017 / MPOB): glyA, Serine hydroxymethyltransferase (A0LI16; by sequence model)
- Syntrophomonas wolfei subsp. wolfei (strain DSM 2245B / Goettingen): glyA, Serine hydroxymethyltransferase (Q0AUC3; by sequence model)
- Syntrophotalea carbinolica (strain DSM 2380 / NBRC 103641 / GraBd1) (Pelobacter carbinolicus): glyA, Serine hydroxymethyltransferase (Q3A4L9; by sequence model)
- Syntrophus aciditrophicus (strain SB): glyA, Serine hydroxymethyltransferase (Q2LQM6; by sequence model)
- Teredinibacter turnerae (strain ATCC 39867 / T7901): glyA, Serine hydroxymethyltransferase (C5BS91; by sequence model)
- Thermoanaerobacter pseudethanolicus (strain ATCC 33223 / 39E) (Clostridium thermohydrosulfuricum): glyA, Serine hydroxymethyltransferase (B0K742; by sequence model)
- Thermoanaerobacter sp. (strain X514): glyA, Serine hydroxymethyltransferase (B0K631; by sequence model)
- Thermobifida fusca (strain YX): glyA, Serine hydroxymethyltransferase (Q47MD6; by sequence model)
- Thermodesulfovibrio yellowstonii (strain ATCC 51303 / DSM 11347 / YP87): glyA, Serine hydroxymethyltransferase (B5YFZ0; by sequence model)
- Thermomicrobium roseum (strain ATCC 27502 / DSM 5159 / P-2): glyA, Serine hydroxymethyltransferase (B9KZ44; by sequence model)
- Thermosipho africanus (strain TCF52B): glyA, Serine hydroxymethyltransferase (B7IHE6; by sequence model)
- Thermosipho melanesiensis (strain DSM 12029 / CIP 104789 / BI429): glyA, Serine hydroxymethyltransferase (A6LKU9; by sequence model)
- Thermosynechococcus vestitus (strain NIES-2133 / IAM M-273 / BP-1): glyA, Serine hydroxymethyltransferase (Q8DH33; by sequence model)
- Thermotoga maritima (strain ATCC 43589 / DSM 3109 / JCM 10099 / NBRC 100826 / MSB8): glyA, Serine hydroxymethyltransferase (Q9WZH9; by sequence model)
- Thermotoga neapolitana (strain ATCC 49049 / DSM 4359 / NBRC 107923 / NS-E): glyA, Serine hydroxymethyltransferase (B9KAQ7; by sequence model)
- Thermotoga petrophila (strain ATCC BAA-488 / DSM 13995 / JCM 10881 / RKU-1): glyA, Serine hydroxymethyltransferase (A5IJ65; by sequence model)
- Thermotoga sp. (strain RQ2): glyA, Serine hydroxymethyltransferase (B1L7Y6; by sequence model)
- Thermus thermophilus (strain ATCC 27634 / DSM 579 / HB8): glyA, Serine hydroxymethyltransferase (Q5SI56; by sequence model)
- Thermus thermophilus (strain ATCC BAA-163 / DSM 7039 / HB27): glyA, Serine hydroxymethyltransferase (Q72IH2; by sequence model)
- Thiobacillus denitrificans (strain ATCC 25259 / T1): glyA, Serine hydroxymethyltransferase (Q3SGX5; by sequence model)
- Tolumonas auensis (strain DSM 9187 / NBRC 110442 / TA 4): glyA, Serine hydroxymethyltransferase (C4LAE6; by sequence model)
- Treponema pallidum (strain DSM 117211 / Nichols): glyA, Serine hydroxymethyltransferase (O83349; by sequence model)
- Trichlorobacter lovleyi (strain ATCC BAA-1151 / DSM 17278 / SZ) (Geobacter lovleyi): glyA, Serine hydroxymethyltransferase (B3E1Z8; by sequence model)
- Trichodesmium erythraeum (strain IMS101): glyA, Serine hydroxymethyltransferase (Q111H1; by sequence model)
- Trichormus variabilis (strain ATCC 29413 / PCC 7937) (Anabaena variabilis): glyA, Serine hydroxymethyltransferase (Q3MBD8; by sequence model)
- Tropheryma whipplei (strain TW08/27) (Whipple's bacillus): glyA, Serine hydroxymethyltransferase (P66806; by sequence model)
- Tropheryma whipplei (strain Twist) (Whipple's bacillus): glyA, Serine hydroxymethyltransferase (P66805; by sequence model)
- Variovorax paradoxus (strain S110): glyA, Serine hydroxymethyltransferase (C5CPY0; by sequence model)
- Verminephrobacter eiseniae (strain EF01-2): glyA, Serine hydroxymethyltransferase (A1WQP4; by sequence model)
- Vesicomyosocius okutanii subsp. Calyptogena okutanii (strain HA): glyA, Serine hydroxymethyltransferase (A5CWI3; by sequence model)
- Vibrio cholerae serotype O1 (strain ATCC 39315 / El Tor Inaba N16961): glyA2, Serine hydroxymethyltransferase 2 (Q9KMP4; by sequence model); glyA1, Serine hydroxymethyltransferase 1 (Q9KTG1; by sequence model)
- Vibrio parahaemolyticus serotype O3:K6 (strain RIMD 2210633): glyA2, Serine hydroxymethyltransferase 2 (Q87I03; by sequence model); glyA1, Serine hydroxymethyltransferase 1 (Q87RR2; by sequence model)
- Vibrio vulnificus (strain CMCP6): glyA2, Serine hydroxymethyltransferase 2 (Q8D7G5; by sequence model); glyA1, Serine hydroxymethyltransferase 1 (Q8DFC9; by sequence model)
- Vibrio vulnificus (strain YJ016): glyA2, Serine hydroxymethyltransferase 2 (Q7MEH7; by sequence model); glyA1, Serine hydroxymethyltransferase 1 (Q7MN19; by sequence model)
- Wigglesworthia glossinidia brevipalpis: glyA, Serine hydroxymethyltransferase (Q8D253; by sequence model)
- Wolbachia pipientis subsp. Culex pipiens (strain wPip): glyA, Serine hydroxymethyltransferase (B3CM26; by sequence model)
- Wolbachia pipientis wMel: glyA, Serine hydroxymethyltransferase (Q73GC3; by sequence model)
- Wolbachia sp. subsp. Brugia malayi (strain TRS): glyA, Serine hydroxymethyltransferase (Q5GTS7; by sequence model)
- Wolbachia sp. subsp. Drosophila simulans (strain wRi): glyA, Serine hydroxymethyltransferase (C0R4C7; by sequence model)
- Wolinella succinogenes (strain ATCC 29543 / DSM 1740 / CCUG 13145 / JCM 31913 / LMG 7466 / NCTC 11488 / FDC 602W) (Vibrio succinogenes): glyA, Serine hydroxymethyltransferase (Q7MAR0; by sequence model)
- Xanthomonas campestris pv. campestris (strain 8004): glyA, Serine hydroxymethyltransferase (Q4UQT6; by sequence model)
- Xanthomonas campestris pv. campestris (strain ATCC 33913 / DSM 3586 / NCPPB 528 / LMG 568 / P 25): glyA, Serine hydroxymethyltransferase (Q8PCN4; by sequence model)
- Xanthomonas campestris pv. campestris (strain B100): glyA, Serine hydroxymethyltransferase (B0RVE1; by sequence model)
- Xanthomonas citri pv. citri (strain 306): glyA, Serine hydroxymethyltransferase (Q8PPE3; by sequence model)
- Xanthomonas euvesicatoria pv. vesicatoria (strain 85-10) (Xanthomonas campestris pv. vesicatoria): glyA, Serine hydroxymethyltransferase (Q3BXI8; by sequence model)
- Xanthomonas oryzae pv. oryzae (strain KACC10331 / KXO85): glyA, Serine hydroxymethyltransferase (Q5GW07; by sequence model)
- Xanthomonas oryzae pv. oryzae (strain MAFF 311018): glyA, Serine hydroxymethyltransferase (Q2NZ83; by sequence model)
- Xanthomonas oryzae pv. oryzae (strain PXO99A): glyA, Serine hydroxymethyltransferase (B2SNV6; by sequence model)
- Xylella fastidiosa (strain 9a5c): glyA, Serine hydroxymethyltransferase (Q9PET2; by sequence model)
- Xylella fastidiosa (strain M12): glyA, Serine hydroxymethyltransferase (B0U4K9; by sequence model)
- Xylella fastidiosa (strain M23): glyA, Serine hydroxymethyltransferase (B2I8R0; by sequence model)
- Xylella fastidiosa (strain Temecula1 / ATCC 700964): glyA, Serine hydroxymethyltransferase (Q87AS2; by sequence model)
- Yersinia enterocolitica serotype O:8 / biotype 1B (strain NCTC 13174 / 8081): glyA, Serine hydroxymethyltransferase (A1JKP3; by sequence model)
- Yersinia pestis: glyA, Serine hydroxymethyltransferase (Q8ZCR1; by sequence model)
- Yersinia pestis (strain Pestoides F): glyA, Serine hydroxymethyltransferase (A4TMW4; by sequence model)
- Yersinia pestis bv. Antiqua (strain Angola): glyA, Serine hydroxymethyltransferase (A9R8C1; by sequence model)
- Yersinia pestis bv. Antiqua (strain Antiqua): glyA, Serine hydroxymethyltransferase (Q1C5G0; by sequence model)
- Yersinia pestis bv. Antiqua (strain Nepal516): glyA, Serine hydroxymethyltransferase (Q1CKB8; by sequence model)
- Yersinia pseudotuberculosis serotype I (strain IP32953): glyA, Serine hydroxymethyltransferase (Q667X1; by sequence model)
- Yersinia pseudotuberculosis serotype IB (strain PB1/+): glyA, Serine hydroxymethyltransferase (B2K9S8; by sequence model)
- Yersinia pseudotuberculosis serotype O:1b (strain IP 31758): glyA, Serine hydroxymethyltransferase (A7FFW1; by sequence model)
- Yersinia pseudotuberculosis serotype O:3 (strain YPIII): glyA, Serine hydroxymethyltransferase (B1JRX7; by sequence model)
- Zymomonas mobilis subsp. mobilis (strain ATCC 31821 / ZM4 / CP4): glyA, Serine hydroxymethyltransferase (Q5NN85; by sequence model)

Literature: PMID:5808700, PMID:16748851, PMID:5017703, PMID:5699057
